Caption: Receptor tyrosine kinase (RTK) signaling was subjected to BL-dependent optogenetic control as exemplarily illustrated for the MAPK/ERK pathway. In several approaches,,, OptoRTKs were constructed by appending an associating photoreceptor, e.g., the LOV domain of P. tricornutum aureochrome, to the intracellular C terminus of an RTK. BL then induced homodimerization of the chimeric receptor and activation of the downstream signaling cascade. In the CLICR strategy, endogenous RTKs could be activated upon BL exposure via an adapter protein consisting of AtCRY2 and an SH2 domain that specifically binds to the C termini of RTKs. The MAPK/ERK pathway was also targeted at lower tiers., On the one hand, the Raf kinase can be activated by recruiting it in BL-dependent manner to the plasma membrane (not shown). On the other hand, the B-Raf isoform can be activated away from the membrane in the cytosol by homodimerization or association with the isoform c-Raf. To optogenetically control these processes, the BL-dependent oligomerization of AtCRY2 or its interaction with AtCIB1 was harnessed.
Paper: Blue-Light Receptors for Optogenetics. Aba Losi, et al. Chem Rev. 2018 Nov 14;118(21):10659-10709. PMC6500593, F21
Pathway figure: Receptor tyrosine kinase (RTK) signaling was subjected to BL-dependent optogenetic control as exemplarily illustrated for the MAPK/ERK pathway
